MNXR112429: acetyl-CoA:phosphinothricin N-acetyltransferase

Reaction: acetyl-CoA (MNXM1104266) + L-phosphinothricin (MNXM734991) = H(+) (MNXM1) + N-acetyl-L-phosphinothricin (MNXM2844) + CoA (MNXM727276)
Mass and charge balanced.
Compounds:
- acetyl-CoA (MNXM1104266; chebi:57288), C23H34N7O17P3S, charge -4, SMILES CC(=O)SCCNC(=O)CCNC(=O)[C@H](O)C(C)(C)COP(=O)([O-])OP(=O)([O-])OC[C@H]1O[C@@H](N2C=NC3=C2N=CN=C3N)[C@H](O)[C@@H]1OP(=O)([O-])[O-]
- L-phosphinothricin (MNXM734991; chebi:142859), C5H11NO4P, charge -1, SMILES CP(=O)([O-])CC[C@H]([NH3+])C(=O)[O-]
- H(+) (MNXM1; mnx:PROTON), H, charge 1, SMILES [H+]
- N-acetyl-L-phosphinothricin (MNXM2844; chebi:90940), C7H12NO5P, charge -2, SMILES CC(=O)N[C@@H](CCP(C)(=O)[O-])C(=O)[O-]
- CoA (MNXM727276; chebi:57287), C21H32N7O16P3S, charge -4, SMILES CC(C)(COP(=O)([O-])OP(=O)([O-])OC[C@H]1O[C@@H](N2C=NC3=C2N=CN=C3N)[C@H](O)[C@@H]1OP(=O)([O-])[O-])[C@@H](O)C(=O)NCCC(=O)NCCS
EC numbers: 2.3.1.183 (phosphinothricin acetyltransferase)

The same reaction in each source database:
- KEGG R08938 (acetyl-CoA:phosphinothricin N-acetyltransferase): Acetyl-CoA + L-Phosphinothricin <=> CoA + N-Acetylphosphinothricin
- MetaCyc RXN-9382: L-phosphinothricin + acetyl-CoA => H+ + coenzyme A + N-acetylphosphinothricin
- Rhea 12597: L-phosphinothricin + acetyl-CoA = N-acetyl-L-phosphinothricin + CoA + H(+)
- ModelSEED rxn14279 (acetyl-CoA:phosphinothricin N-acetyltransferase; R08938): Acetyl-CoA + Phosphinothricin = CoA + H+ + N-Acetylphinothricin
- ModelSEED rxn15875 (acetyl-CoA:phosphinothricin N-acetyltransferase; R08938): Acetyl-CoA + L-2-Amino-4-(hydroxymethylphosphinyl)butanoate = CoA + H+ + N-Acetylphinothricin
- ModelSEED rxn25530 (phosphinothricin acetyltransferase; PAT; PPT acetyltransferase; Pt-N-acetyltransferase; RXN-9382.c; ac-Pt; acetyl-CoA:phosphinothricin N-acetyltransferase): Acetyl-CoA + CPD-9998 = CoA + H+ + N-Acetylphinothricin
